KAT5: innate immunity interactions
Curated in InnateDB. Organism: Homo sapiens.

- PLA2G4A physically associates with KAT5 (physical association). anti tag coimmunoprecipitation, fibroblast, kidney, PMID 11416127
- PLA2G4A physically associates with KAT5 (physical association). two hybrid, PMID 11416127